Organism: Homo sapiens
EC: 2.7.4.24
Specific function: Bifunctional inositol kinase that catalyzes the formation of diphosphoinositol pentakisphosphate (InsP7 or PP-InsP5) and bi-diphosphoinositol tetrakisphosphate (InsP8 or PP2-InsP4). Converts inositolitol hexakisphosphate (InsP6) to InsP7. Also able to convert InsP7 to InsP8. Probably specifically mediates the formation of 4PP-InsP5 and 6PP-InsP5 InsP7 isomers but not of 5PP-IP5 InsP7 isomer.

## Reactions
Adenosine triphosphate + 1D-myo-inositol hexakisphosphate = ADP+1D-myo-inositol 5-diphosphate 1,2,3,4,6-pentakisphosphate (experimental data)
Adenosine triphosphate + 1D-myo-inositol 1,3,4,5,6-pentakisphosphate = ADP+1D-myo-inositol diphosphate tetrakisphosphate (isomeric configuration unknown) (experimental data)
Adenosine triphosphate + 1D-myo-inositol 5-diphosphate pentakisphosphate = ADP+1D-myo-inositol bisdiphosphate tetrakisphosphate (isomeric configuration unknown) (experimental data)
Adenosine triphosphate + 5-Diphosphoinositol pentakisphosphate = ADP+1D-myo-Inositol bisdiphosphate tetrakisphosphate (experimental data; R08964)

## Associated metabolites
Adenosine triphosphate; ADP; 5-Diphosphoinositol pentakisphosphate

## Gene Ontology
Biological process: inositol metabolic process
Cellular component: cytosol
Molecular function: inositol-1,3,4,5,6-pentakisphosphate kinase activity; inositol hexakisphosphate 5-kinase activity; inositol hexakisphosphate 3-kinase activity; inositol hexakisphosphate 1-kinase activity; diphosphoinositol-pentakisphosphate kinase activity; kinase activity; ATP binding

Protein: Inositol hexakisphosphate and diphosphoinositol-pentakisphosphate kinase 2 (gene PPIP5K2, UniProt O43314, HMDBP12001, locus 5q21.1); also called Diphosphoinositol pentakisphosphate kinase 2, Histidine acid phosphatase domain-containing protein 1, InsP6 and PP-IP5 kinase 2, VIP1 homolog 2, hsVIP2